MNXR197806: catechol O-methyltransferase

Reaction: S-adenosyl-L-homocysteine (MNXM1102167) + H(+) (MNXM1) + guaiacol (MNXM731226) = (S)-S-adenosyl-L-methionine (MNXM1363766) + catechol (MNXM731896)
Mass and charge balanced.
Compounds:
- S-adenosyl-L-homocysteine (MNXM1102167; chebi:57856), C14H20N6O5S, charge 0, SMILES NC1=NC=NC2=C1N=CN2[C@@H]1O[C@H](CSCC[C@H]([NH3+])C(=O)[O-])[C@@H](O)[C@H]1O
- H(+) (MNXM1; mnx:PROTON), H, charge 1, SMILES [H+]
- guaiacol (MNXM731226; chebi:28591), C7H8O2, charge 0, SMILES COC1=CC=CC=C1O
- (S)-S-adenosyl-L-methionine (MNXM1363766; chebi:142094), C15H23N6O5S, charge 1, SMILES C[S@@+](CC[C@H]([NH3+])C(=O)[O-])C[C@H]1O[C@@H](N2C=NC3=C2N=CN=C3N)[C@H](O)[C@@H]1O
- catechol (MNXM731896; chebi:18135), C6H6O2, charge 0, SMILES OC1=CC=CC=C1O
EC numbers: 2.1.1.6 (catechol O-methyltransferase); 2.1.1.68 (caffeate O-methyltransferase)

The same reaction in each source database:
- SABIO-RK 1168: S-Adenosyl-L-methionine + Catechol = S-Adenosyl-L-homocysteine + Guaiacol
